Compound: Dalbergin
KEGG compound C10414

## Properties
Formula: C16H12O4
Exact mass: 268.0736
Mol weight: 268.26

## Classification
Lipids > PK  Polyketides > PK12 Flavonoids > PK1210 Neoflavonoids
Phytochemical compounds > Others > Others > Neoflavonoids

## Cross-references
CAS: 482-83-7
PubChem: 12600
LIPIDMAPS: LMPK12100003
KNApSAcK: C00002519
NIKKAJI: J13.175J
